Organism: Homo sapiens
Source: UniProt tissue, tissue

Members (5):
EEF1G, FNIP2, MYO18A, NIBAN1, TRPM3

Category: Normal kidney